Relations of Homo sapiens LGSN in Comparative Toxicogenomics Database, through Pathway Commons
This database curates links between chemicals and genes. Its gene-to-gene pairs are inferred by rule, often only because both genes are linked to the same chemical, so the cited papers may not show a direct effect.

LGSN is affected by CGP 52608 [PMID 28238834]; Licochalcone B [PMID 33647349]; N(alpha)-methyl-L-tryptophan [PMID 31054353]; aflatoxin B1 [PMID 27153756]; benzo[a]pyrene [PMID 21871943, 27901495]; cadmium atom [PMID 24376830]; copper(II) sulfate [PMID 19549813]; crocidolite asbestos [PMID 29523930]; dinophysistoxin 1 [PMID 28939011]; hydrogen peroxide [PMID 20044591]; menadione [PMID 20044591]; methylisothiazolinone [PMID 31629900]; quercetin [PMID 21632981]; silicon dioxide [PMID 25895662]; sulforaphane [PMID 31838189].
LGSN is in a complex with RORA.